Compound: Acylglycerone phosphate
KEGG compound C03372
Also called: Dihydroxyacetone phosphate acyl ester; 1-Acyl-glycerone 3-phosphate

## Properties
  Formula: C4H6O7PR

## Reactions
  Acyl-CoA + Glycerone phosphate <=> CoA + Acylglycerone phosphate (R01013, EC 2.3.1.42)
  1-Acyl-sn-glycerol 3-phosphate + NADP+ <=> Acylglycerone phosphate + NADPH + H+ (R02756, EC 1.1.1.101)
  Acylglycerone phosphate + Long-chain alcohol <=> O-Alkylglycerone phosphate + Long-chain acid anion (R04311, EC 2.5.1.26)

## Pathways
  Glycerophospholipid metabolism (map00564)
  Ether lipid metabolism (map00565)
  Metabolic pathways (map01100)

## Cross-references
  PubChem: 6207
  ChEBI: 15835
